LYPD1: pathway-derived functional interactions
Reactome functional interaction network. Organism: Homo sapiens.

LYPD1 is acted on by [catalysis] GPLD1.